EC 1.7.1.6: azobenzene reductase (BRENDA) (part 1 of 6)
Synonyms: acpD, Azo 1, azo dye reductase, azo reductase, azo-dye reductase, AzoA, AzoB, AzoC, AzoEF1, AzoI, AzoII, AzoR, AzoR1, azoreductase, azoreductase 1, azoreductase B, azoreductase C, AZR, AzrA, AzrB, AzrC, AzrG, BTI1, dibromopropylaminophenylazobenzoic azoreductase, dimethylaminobenzene reductase, EC 1.6.6.7, FMN-dependent NAD(P)H azoreductase, methyl red azoreductase, N,N-dimethyl-4-phenylazoaniline azoreductase, NAD(P)H:1-(4'-sulfophenylazo)-2-naphthol oxidoreductase, NADH-azoreductase, NADPH-flavin azoreductase, NADPH2-dependent azoreductase, NC-reductase, new Coccine (NC)-reductase, nicotinamide adenine dinucleotide (phosphate) azoreductase, Orange I azoreductase, Orange II azoreductase, p-aminoazobenzene reductase, p-dimethylaminoazobenzene azoreductase, PAMD_1, reductase, azobenzene, SO 4396
BRENDA pathways: non-pathway related
KEGG pathways: Aminobenzoate degradation; Microbial metabolism in diverse environments
MetaCyc pathways: 4-nitrophenol degradation I

Protein in Enterococcus faecalis: strain ATCC 19433, predominant member of the human gastrointestinal microflora [Chen 2004]; studied in [Chen 2006, Chen 2008, Punj 2009b, Feng 2010, Ryan 2017]; azoR (Q831B2) (ATCC 19433) [Bafana 2008b]; azoR (Q831B2) [Punj 2009a, Feng 2012]; EF_0404 (Q838N5) [Chalansonnet 2017]
Reaction and mechanism in Enterococcus faecalis: N,N-dimethyl-1,4-phenylenediamine + aniline + 2 NADP+ = 4-(dimethylamino)azobenzene + 2 NADPH + 2 H+ (the catalytic reaction requires tautomerisation of the azo compound to a quinoneimine and provides a unifying mechanism for the reduction of azo substrates by azoreductases) [Ryan 2017]
Natural substrates and products in Enterococcus faecalis: important for the conversion of azo dyes in the gastrointestinal tract [Chen 2004]
Substrates and products in Enterococcus faecalis: 1-(4'-carboxyphenylazo)-2-naphthol + NADH -> 4-amino-1-benzoic acid + NAD+ + 1-amino-2-hydroxynaphthalene (substrate is carboxy-Orange II) [Chen 2004]; 2-[4-(dimethylamino)phenylazo]benzoic acid + NADH -> 2-aminobenzoic acid + N,N-dimethyl-1,4-phenylenediamine + NAD+ (substrate is Methyl red) [Chen 2004]; Amaranth + NADH -> ? [Chen 2004]; Orange G + NADH -> ? [Chen 2004]; Ponceau BS + NADH -> ? [Chen 2004]; Ponceau S + NADH -> ? [Chen 2004]; direct blue 15 + ? -> ? [Chen 2006]; methyl red + NAD(P)H + H+ -> ? [Punj 2009a]; methyl red + NADH + H+ -> ? + NAD+ [Chen 2008, Feng 2012]; methyl red + NADH + H+ -> ? [Punj 2009b]; methyl red + NADPH + H+ -> ? [Punj 2009b]; methyl red + 2 NADH + 2 H+ -> N,N-dimethyl-p-phenylenediamine + 2-aminobenzoic acid + 2 NAD+ [Feng 2010]; orange II + NADH + H+ -> ? + NAD+ [Feng 2010]; ponceau BS + NADH + H+ -> ? + NAD+ [Feng 2010]; 4-dimethylaminoazobenzene-2'-carboxylic acid + 2 NADPH + 2 H+ -> anthranilate + N,N'-dimethylamino-aniline + 2 NADP+ (i.e. methyl red) [Chalansonnet 2017]; the enzyme can also catalyze the nitroreduction of 7-nitrocoumarin-3-carboxylic acid in a FMN-dependent manner [Chalansonnet 2017]; in general, the substrates of azoreductases do not make many specific hydrophilic interactions, which explains the ability of the active site to accommodate a range of hydrophobic substrates [Ryan 2017]
Cofactors in Enterococcus faecalis: FMN (one molecule per enzyme dimer) [Chen 2004]; NADH [Chen 2004, Chen 2006, Bafana 2008b, Chen 2008, Feng 2012, Chalansonnet 2017]; FMN [Bafana 2008b, Chen 2008, Feng 2012]; FMN (FMN-dependent) [Punj 2009a]; NADH (180fold preference for NADH over NADPH as an electron donor to reduce methyl red) [Punj 2009a]; NADPH (180fold preference for NADH over NADPH as an electron donor to reduce methyl red) [Punj 2009a]; FMN (dependent on) [Punj 2009b]; NADH (AzoA shows more than 180fold preference for NADH over NADPH as an electron donor to reduce methyl red) [Punj 2009b]; NADPH (AzoA shows more than 180fold preference for NADH over NADPH as an electron donor to reduce methyl red) [Punj 2009b]; FMN (enzyme-bound prosthetic group, FMN-dependence for azoreductase activity) [Chalansonnet 2017]; the enzyme can use both cofactors, NADH and NADPH, it shows a preference towards NADH for the azoreductase activity, but a preference towards NADPH for the nitroreductase activity [Chalansonnet 2017]; NADPH [Chalansonnet 2017, Ryan 2017]
Inhibitors (-) in Enterococcus faecalis: Cibacron blue (a competitive NAD(P)H inhibitor) [Ryan 2017]
KM in Enterococcus faecalis: 0.024 mM for 2-[4-(dimethylamino)phenylazo]benzoic acid (pH 7.1, 23°C) [Chen 2004]; 0.14 mM for NADH (pH 7.1, 23°C) [Chen 2004]; 0.003 mM for FMN [Punj 2009a]; 0.011 mM for Methyl red [Punj 2009a]; 0.082 mM for NADH [Punj 2009a]; 15 mM for NADPH [Punj 2009a]; 0.0247 mM for Methyl red (mutant W105F) [Chen 2008]; 0.0251 mM for Methyl red (mutant W105H) [Chen 2008]; 0.0254 mM for Methyl red (wild-type enzyme) [Chen 2008]; 0.0276 mM for Methyl red (mutant W105Y) [Chen 2008]; 0.0282 mM for Methyl red (mutant W105Q) [Chen 2008]; 0.158 mM for NADH (wild-type enzyme) [Chen 2008]; 0.166 mM for NADH (mutant W105Y) [Chen 2008]; 0.169 mM for NADH (mutant W105Q) [Chen 2008]; 0.171 mM for NADH (mutant W105H) [Chen 2008]; 0.175 mM for NADH (mutant W105F) [Chen 2008]; 0.011 mM for Methyl red (in 50 mM potassium phosphate buffer pH 7.0 at 25°C) [Punj 2009b]; 0.082 mM for NADH (in 50 mM potassium phosphate buffer pH 7.0 at 25°C) [Punj 2009b]; 15 mM for NADPH (in 50 mM potassium phosphate buffer pH 7.0 at 25°C) [Punj 2009b]; 0.00053 mM for Methyl red (mutant R66A, pH 7.0, 22°C) [Feng 2012]; 0.003 mM for NADH (mutant W62A, pH 7.0, 22°C) [Feng 2012]; 0.0082 mM for Methyl red (mutant N121A, pH 7.0, 22°C) [Feng 2012]; 0.0112 mM for Methyl red (mutant N106A, pH 7.0, 22°C) [Feng 2012]; 0.0126 mM for Methyl red (mutant R21G, pH 7.0, 22°C) [Feng 2012]; 0.0167 mM for Methyl red (mutant R18G, pH 7.0, 22°C) [Feng 2012]; 0.024 mM for Methyl red (wild-type, pH 7.0, 22°C) [Feng 2012]; 0.0288 mM for Methyl red (mutant L59G, pH 7.0, 22°C) [Feng 2012]; 0.0335 mM for Methyl red (mutant W62A, pH 7.0, 22°C) [Feng 2012]; 0.0485 mM for Methyl red (mutant A123F, pH 7.0, 22°C) [Feng 2012]; 0.109 mM for Methyl red (mutant V122Y, pH 7.0, 22°C) [Feng 2012]; 0.143 mM for NADH (wild-type, pH 7.0, 22°C) [Feng 2012]; 0.25 mM for NADH (mutant E16G, pH 7.0, 22°C) [Feng 2012]; 0.292 mM for NADH (mutant N121A, pH 7.0, 22°C) [Feng 2012]; 0.38 mM for NADH (mutant R21G, pH 7.0, 22°C) [Feng 2012]; 0.405 mM for NADH (mutant V122Y, pH 7.0, 22°C) [Feng 2012]; 0.411 mM for NADH (mutant A123F, pH 7.0, 22°C) [Feng 2012]; 0.581 mM for NADH (mutant R66A, pH 7.0, 22°C) [Feng 2012]; 0.624 mM for NADH (mutant R18G, pH 7.0, 22°C) [Feng 2012]; 0.793 mM for NADH (mutant N106A, pH 7.0, 22°C) [Feng 2012]; 2.298 mM for NADH (mutant L59G, pH 7.0, 22°C) [Feng 2012]
kcat in Enterococcus faecalis: 1.2 s-1 for Methyl red (mutant N106A, pH 7.0, 22°C) [Feng 2012]; 3.17 s-1 for Methyl red (mutant R18G, pH 7.0, 22°C) [Feng 2012]; 6.61 s-1 for Methyl red (mutant L59G, pH 7.0, 22°C) [Feng 2012]; 17.5 s-1 for Methyl red (mutant V122Y, pH 7.0, 22°C) [Feng 2012]; 20.8 s-1 for Methyl red (mutant E16G, pH 7.0, 22°C) [Feng 2012]; 21.1 s-1 for Methyl red (mutant W62A, pH 7.0, 22°C) [Feng 2012]; 59.1 s-1 for Methyl red (wild-type, pH 7.0, 22°C) [Feng 2012]; 77.3 s-1 for Methyl red (mutant R66A, pH 7.0, 22°C) [Feng 2012]; 111 s-1 for Methyl red (mutant N121A, pH 7.0, 22°C) [Feng 2012]; 140 s-1 for Methyl red (mutant R21G, pH 7.0, 22°C) [Feng 2012]; 245 s-1 for Methyl red (mutant A123F, pH 7.0, 22°C) [Feng 2012]
kcat/KM in Enterococcus faecalis: 0.0019 mM-1 s-1 for Methyl red (in 50 mM potassium phosphate buffer pH 7.0 at 25°C) [Punj 2009b]; 1.5 mM-1 s-1 for NADH (mutant N106A, pH 7.0, 22°C) [Feng 2012]; 2.9 mM-1 s-1 for NADH (mutant L59G, pH 7.0, 22°C) [Feng 2012]; 5 mM-1 s-1 for NADH (mutant R18G, pH 7.0, 22°C) [Feng 2012]; 44 mM-1 s-1 for NADH (mutant V122Y, pH 7.0, 22°C) [Feng 2012]; 83 mM-1 s-1 for NADH (mutant E16G, pH 7.0, 22°C) [Feng 2012]; 110 mM-1 s-1 for Methyl red (mutant N106A, pH 7.0, 22°C) [Feng 2012]; 111 mM-1 s-1 for Methyl red (mutant R21G, pH 7.0, 22°C) [Feng 2012]; 130 mM-1 s-1 for NADH (mutant R66A, pH 7.0, 22°C) [Feng 2012]; 160 mM-1 s-1 for Methyl red (mutant V122Y, pH 7.0, 22°C) [Feng 2012]; 190 mM-1 s-1 for Methyl red (mutant R18G, pH 7.0, 22°C) [Feng 2012]; 230 mM-1 s-1 for Methyl red (mutant L59G, pH 7.0, 22°C) [Feng 2012]; 370 mM-1 s-1 for NADH (mutant R21G, pH 7.0, 22°C) [Feng 2012]; 380 mM-1 s-1 for NADH (mutant N121A, pH 7.0, 22°C) [Feng 2012]; 410 mM-1 s-1 for NADH (wild-type, pH 7.0, 22°C) [Feng 2012]; 600 mM-1 s-1 for NADH (mutant A123F, pH 7.0, 22°C) [Feng 2012]; 630 mM-1 s-1 for Methyl red (mutant W62A, pH 7.0, 22°C) [Feng 2012]; 2460 mM-1 s-1 for Methyl red (wild-type, pH 7.0, 22°C) [Feng 2012]; 5050 mM-1 s-1 for Methyl red (mutant A123F, pH 7.0, 22°C) [Feng 2012]; 7030 mM-1 s-1 for NADH (mutant W62A, pH 7.0, 22°C) [Feng 2012]; 13540 mM-1 s-1 for Methyl red (mutant N121A, pH 7.0, 22°C) [Feng 2012]; 14580 mM-1 s-1 for Methyl red (mutant R66A, pH 7.0, 22°C) [Feng 2012]
Specific activity in Enterococcus faecalis: 63.9 µmol/min/mg (purified enzyme, pH 7.1, 23°C, with Methyl red and NADH as substrates) [Chen 2004]; 0.003 µmol/min/mg (purification step extract) [Punj 2009a]; 0.014 µmol/min/mg (purification octyl-sepharose 4 fast flow) [Punj 2009a]; 0.224 µmol/min/mg (purification DEAE Bio gel) [Punj 2009a]; 0.626 µmol/min/mg (purification step affinity gel) [Punj 2009a]; 0.003 µmol/min/mg (crude extract, using methyl red and NADPH as substrates, in 50 mM potassium phosphate buffer pH 7.0 at 25°C) [Punj 2009b]; 626 µmol/min/mg (after 209fold purification, using methyl red and NADPH as substrates, in 50 mM potassium phosphate buffer pH 7.0 at 25°C) [Punj 2009b]
Function in Enterococcus faecalis: evolution (enzyme EF0404 shows both nitroreductase and azoreductase activity. The biochemical characteristics, such as substrate and cofactor specificity, of enzyme EF0404 resemble the properties of the known azoreductase AzoA. But its sequence matches with the nitroreductase group B, the same as enzyme EF0648) [Chalansonnet 2017]; physiological function (enzyme EF0404 shows both nitroreductase and azoreductase activity. The biochemical characteristics, such as substrate and cofactor specificity, of enzyme EF0404 resemble the properties of the known azoreductase AzoA. But its sequence matches with the nitroreductase group, the same as enzyme EF0648) [Chalansonnet 2017]; evolution (phylogeny of azoreductases, overview) [Ryan 2017]; physiological function (bacterial azoreductases are associated with the activation of two classes of drug, azo drugs for the treatment of inflammatory bowel disease and nitrofuran antibiotics, mechanism of reduction of azo compounds, overview) [Ryan 2017]
Localisation in Enterococcus faecalis: cytoplasm [Feng 2010]; azoreductases are primarily cytosolic enzymes, but have been shown to be secreted during exposure of bacteria to azo dyes [Ryan 2017]
Variants in Enterococcus faecalis: W105A (mutant, complete loss of both affinity for FMN and enzyme activity) [Chen 2008]; W105F (mutant, lower Vmax value, decrease 30.6fold) [Chen 2008]; W105G (mutant, complete loss of both affinity for FMN and enzyme activity) [Chen 2008]; W105H (mutant, lower Vmax value, decrease 8.2fold) [Chen 2008]; W105Q (mutant, lower Vmax value, decrease 68.2fold) [Chen 2008]; W105Y (mutant, substitution does not significantly decrease the Vmax of the enzyme, 22% reduction) [Chen 2008]; A123F (36% of wild-type activity) [Feng 2012]; D184G (complete loss of activity) [Feng 2012]; E16G (46% of wild-type activity) [Feng 2012]; F127G (complete loss of activity) [Feng 2012]; L59G (10% of wild-type activity) [Feng 2012]; N106A (3% of wild-type activity) [Feng 2012]; N121A (170% of wild-type activity) [Feng 2012]; R18G (9% of wild-type activity) [Feng 2012]; R21G (382% of wild-type activity) [Feng 2012]; R66A (47% of wild-type activity) [Feng 2012]; V122Y (14% of wild-type activity) [Feng 2012]; W62A (35% of wild-type activity) [Feng 2012]; Y129G (complete loss of activity) [Feng 2012]
Subunits in Enterococcus faecalis: dimer (2 * 23000, SDS-PAGE) [Chen 2004]; homodimer (2 * 23000) [Chen 2006, Chen 2008]; x * 25000, recombinant His-tagged enzyme, SDS-PAGE [Chalansonnet 2017]
Molecular weight in Enterococcus faecalis: 23000 Da (2 * 23000, SDS-PAGE) [Chen 2004]; 43000 Da (gel filtration) [Chen 2004]; 23000 Da (2 * 23000) [Chen 2006]; 46000 Da [Chen 2006]; 23000 Da (monomer, determined by SDS-PAGE) [Chen 2008]
pH optimum in Enterococcus faecalis: 6.6-7 [Chen 2006]; 7 (activity assay) [Punj 2009a]; 7.1 (activity assay) [Chen 2008]; 7 (assay at) [Chalansonnet 2017]
Temperature optimum in Enterococcus faecalis: 35-40 °C [Chen 2006]; 25 °C (activity assay) [Punj 2009a]; 23 °C (activity assay at room temperature) [Chen 2008]; 35 °C (assay at) [Chalansonnet 2017]
pI in Enterococcus faecalis: 4.8 (calculated) [Chen 2004]
Thermal stability in Enterococcus faecalis: 59 °C (Tm of gene EF_0404) [Chalansonnet 2017]
Crystal structure in Enterococcus faecalis: modeling of structure. Binding mode shows that the benzoic acid moiety of substrate methyl red and the nicotinamide ring of NADH are not parallel to the flavin isoalloxazine ring, but lay against it at angles of about 45 and 35 degrees, respectively. The adenine ribose moiety of NADH is surrounded by loop l2 on chain B and alpha3 on chain A in a typical Rossmann fold [Feng 2012]
Cloning in Enterococcus faecalis: expressed in Escherichia coli BL21-Gold(DE3)pLysS [Chen 2004]; into the vector pET-11a for expression in Escherichia coli BL21-Gold DE3 pLysS cells [Chen 2008]; expression in Escherichia coli [Feng 2010]; gene EF_0404, phylogenetic analysis and tree, recombinant overexpression of His-tagged enzyme in Escherichia coli strain XL1-Blue from vector pQE30 [Chalansonnet 2017]; phylogenetic tree [Ryan 2017]
Purification in Enterococcus faecalis: recombinant enzyme [Chen 2004]; cell extracts of Enterococcus faecalis are prepared, AzoA is purified by hydrophobic, anion exchange and affinity chromatography [Punj 2009a]; by anion-exchange chromatography and by gel filtration [Chen 2008]; octyl Sepharose column chromatography, DEAE Bio-gel agarose column chromatography, and Affi-gel Blue gel filtration [Punj 2009b]; recombinant FMN cofactor-bound His-tagged enzyme from Escherichia coli strain XL1-Blue by affinity chromatography and dialysis [Chalansonnet 2017]
Application in Enterococcus faecalis: degradation (expression of enzyme gene AzoA in Escherichia coli induces a higher rate of dye reduction with increases of 2fold for methyl red, 4fold for ponceau BS and 2.6fold for orange II compared to noninduced cells, respectively) [Feng 2010]; drug development (azoreductases from enteric bacteria are targets in the development of drugs for the treatment of colon related disorders) [Ryan 2017]
Names used in Enterococcus faecalis: azoreductase [Chen 2006, Bafana 2008b, Punj 2009a, Chen 2008, Chalansonnet 2017, Ryan 2017]; AzoA [Punj 2009a, Chen 2008, Punj 2009b, Feng 2012, Feng 2010]; FMN-dependent NAD(P)H azoreductase [Punj 2009b]; AzoR [Feng 2012]; EF0404 [Chalansonnet 2017]; EF_0404 [Chalansonnet 2017]; FMN-dependent NAD(P)H nitroreductase [Chalansonnet 2017]; class 1 azoreductase [Ryan 2017]; efAzoR [Ryan 2017]

Protein in Escherichia coli: azoreductases I and II [Ghosh 1993]; studied in [Chen 2006, Ito 2006, Langer 2013, Chevalier 2013, Cui 2012, Ryan 2017]; azoR (Q8X9S9) [Bafana 2008b]; azoR (P41407) [Liu 2009, Ito 2008, Feng 2016]
Reaction and mechanism in Escherichia coli: N,N-dimethyl-1,4-phenylenediamine + aniline + 2 NADP+ = 4-(dimethylamino)azobenzene + 2 NADPH + 2 H+ (the catalytic reaction requires tautomerisation of the azo compound to a quinoneimine and provides a unifying mechanism for the reduction of azo substrates by azoreductases, mechanism for azoreduction by FMN-dependent azoreductases, overview. N5 of FMN accepts a hydride during oxidation of NAD(P)H and donates it upon reduction of the substrate) [Ryan 2017]
Substrates and products in Escherichia coli: 1-(4-sulfo-1-naphthylazo)-2-naphthol-3,6-disulfonic acid + NADPH -> alpha-naphthylamine-4-sulfonic acid + beta-naphthol-3,6-disulfonic acid + NADP+ [Ghosh 1993]; 4-[(2-hydroxy-1-naphthalenyl)azo]benzene sulfonic acid + NAD(P)H -> 4-amino-1-benzenesulfonic acid + NAD(P)+ + 1-amino-2-hydroxynaphthalene (NADH is more effective) [Ghosh 1993]; Ponceaux SX + NAD(P)H -> ? [Ghosh 1993]; tartrazine + NAD(P)H -> ? [Ghosh 1993]; amaranth + ? -> ? [Chen 2006]; fast yellow + ? -> ? [Chen 2006]; methyl orange + ? -> ? [Chen 2006]; naphthalene fast orange 2G + ? -> ? [Chen 2006]; neoprontosil + ? -> ? [Chen 2006]; ponceau SX + NAD(P)H -> ? [Chen 2006]; sunset yellow + ? -> ? [Chen 2006]; tartrazine + ? -> ? [Chen 2006]; methyl red + NADH -> 2-aminobenzoic acid + N,N-dimethyl-1,4-phenylenediamine + NAD+ [Ito 2006]; 2-hydroxy-1,4-naphthoquinone + NADH + H+ -> ? [Liu 2009]; 2-methyl-1,4-benzoquinone + NADH + H+ -> ? [Liu 2009]; anthraquinone-2,6-disulfonate + NADH + H+ -> ? [Liu 2009]; anthraquinone-2-sulfonate + NADH + H+ -> ? [Liu 2009]; 2-methyl-1,4-naphthoquinone + NADH + H+ -> ? (menadione, vitamin K3) [Ito 2008]; 4'-diethylaminoazobenzene-2-carboxylic acid + NADH + H+ -> ? (ethyl red) [Ito 2008]; 4'-dimethylaminoazobenzene-2-carboxylic acid + NADH + H+ -> 2-aminobenzoic acid + N,N'-dimethyl-p-phenylenediamine + NAD+ (methyl red) [Ito 2008]; p-methyl red + NADH + H+ -> ? [Ito 2008]; methyl red + NADH + H+ -> ? + NAD+ [Langer 2013, Cui 2012]; 1-methyl-1-([1-[(Z)-(methyl[4-[(E)-2-[6'-[(E)-[4-[methyl([4-[(1-methylpyrrolidinium-1-yl)methyl]-1H-1,2,3-triazol-1-yl]methyl)amino]phenyl]diazenyl]-3-oxo-3H-spiro[2-benzofuran-1,9'-xanthen]-3'-yl]ethenyl]phenyl]iminio)methyl]-1H-1,2,3-triazol-4-yl]methyl)pyrrolidinium + FMN + NADH + H+ -> ? + NAD+ (pro-fluorophore, based on fluorescent rhodamine 110. Upon reduction of the two diazo bonds, substrate shows a green fluorescence suitable for the detection of azoreductases) [Chevalier 2013]; methyl red + NADPH + H+ -> ? + NADP+ [Cui 2012]; enzyme additionally shows quinone reductase activity. When NAD(P)H is used as an electron donor, the purified enzyme can reduce menadione effectively with a quinone reductase activity of approximately 3.4 U ml-1 [Cui 2012]; in general, the substrates of azoreductases do not make many specific hydrophilic interactions, which explains the ability of the active site to accommodate a range of hydrophobic substrates [Ryan 2017]; olsalazine + NADPH + H+ -> ? + NADP+ [Ryan 2017]
Substrates and products in Escherichia coli: 4-dimethylaminoazobenzene-2'-carboxylic acid + 2 NADH + 2 H+ -> anthranilate + N,N'-dimethylaminoaniline + 2 NAD+ (i.e. methyl red) [Feng 2016]; methyl orange + NADH + H+ -> ? + NAD+ [Feng 2016]
Cofactors in Escherichia coli: FAD [Ghosh 1993]; NADH [Ghosh 1993, Chen 2006, Ito 2006, Bafana 2008b, Liu 2009, Ito 2008, Cui 2012]; NADPH [Ghosh 1993, Chen 2006, Cui 2012, Ryan 2017]; riboflavin [Ghosh 1993]; FMN [Chen 2006, Ito 2006, Bafana 2008b, Liu 2009, Ito 2008, Langer 2013, Feng 2016]; the flavin mononucleotide analogue roseoflavin mononucleotide binds to the AzoR apoenzyme with an even higher affinity compared to that of the natural cofactor FMN. Roseoflavin mononucleotide binding does not affect the overall topology of the enzyme and also does not interfere with dimerization of AzoR. The AzoR-roseoflavin mononucleotide holoenzyme complex shows 30% of AzoR-FMN activity in a standard assay [Langer 2013]; FMN (a flavin-dependent azoreductase, FMN is anchored by a series of sequence-independent hydrogen bonds to a structural motif referred to as the FMN binding cradle. One molecule of flavin is bound within each active site and is required for activity) [Ryan 2017]
Activators (+) in Escherichia coli: FMN [Ghosh 1993]; 2-methylhydroquinone (0.5 mM, increase in expression of azoR mRNA relative to the expression at zero time before stress is applied, at 10 min 46.0, at 20 min 129.1) [Liu 2009]; catechol (6 mM, increase in expression of azoR mRNA relative to the expression at zero time before stress is applied, at 10 min 15.6, at 20 min 31.9) [Liu 2009]; Diamide (1 mM, increase in expression of azoR mRNA relative to the expression at zero time before stress is applied, at 10 min 11.4, at 20 min 8.1) [Liu 2009]; H2O2 (1 mM, increase in expression of azoR mRNA relative to the expression at zero time before stress is applied, at 10 min 0.9, at 20 min 0.6, 10 mM, 10 min 3.0, 20 min 1.9) [Liu 2009]; menadione (0.3 mM, increase in expression of azoR mRNA relative to the expression at zero time before stress is applied, at 10 min 25.5, at 20 min 13.3) [Liu 2009]
Inhibitors (-) in Escherichia coli: 3,3'-methylene-bis(4-hydroxycoumarin) (dicoumarol) [Ito 2008]; Al3+ (2 mM, 47.9% residual activity) [Cui 2012]; Cu2+ (2 mM, 84.6% residual activity) [Cui 2012]; Mg2+ (2 mM, 81% residual activity) [Cui 2012]; changes in salinity from 0 to 2% do not affect the activity of the enzyme very much. After a 1-h incubation, more than 80% relative activity is indicated at 0-5% salt concentrations [Cui 2012]; sodium dodecylsulfate (1 mM, 53% residual activity) [Cui 2012]; Cibacron blue (a competitive NAD(P)H inhibitor) [Ryan 2017]
KM in Escherichia coli: 0.004 mM for ponceau SX (azoreductase I) [Ghosh 1993]; 0.005 mM for ponceau SX (azoreductase II) [Ghosh 1993]; 0.0081 mM for 9,10-dioxo-9,10-dihydroanthracene-2-sulfonic acid [Liu 2009]; 0.0146 mM for 9,10-dioxo-9,10-dihydroanthracene-2,6-disulfonic acid [Liu 2009]; 0.0873 mM for 2-Hydroxy-1,4-naphthoquinone [Liu 2009]; 1.704 mM for 2-methyl-1,4-benzoquinone [Liu 2009]; 0.0102 mM for 4'-dimethylaminoazobenzene-2-carboxylic acid (mutant Y120A) [Ito 2008]; 0.0419 mM for 4'-dimethylaminoazobenzene-2-carboxylic acid (wild-type enzyme) [Ito 2008]; 0.0706 mM for NADH (wild-type enzyme) [Ito 2008]; 0.0849 mM for 4'-dimethylaminoazobenzene-2-carboxylic acid (mutant R59A) [Ito 2008]; 0.1006 mM for p-methyl red (mutant R59A) [Ito 2008]; 0.101 mM for 4'-dimethylaminoazobenzene-2-carboxylic acid (mutant F162A) [Ito 2008]; 0.23 mM for p-methyl red (mutant Y120A) [Ito 2008]; 0.266 mM for p-methyl red (wild-type enzyme) [Ito 2008]; 0.403 mM for NADH (mutant R59A) [Ito 2008]; 0.637 mM for NADH (mutant Y120A) [Ito 2008]; 0.739 mM for NADH (mutant F162A) [Ito 2008]; 0.867 mM for p-methyl red (mutant F162A) [Ito 2008]; 0.002 mM for Methyl red (cofactor roseoflavin mononucleotide, pH 7.4, 30°C) [Langer 2013]; 0.027 mM for Methyl red (cofactor FMN, pH 7.4, 30°C) [Langer 2013]; 0.26 mM for NADH (cofactor FMN, pH 7.4, 30°C) [Langer 2013]; 0.269 mM for NADH (cofactor roseoflavin mononucleotide, pH 7.4, 30°C) [Langer 2013]; 0.05 mM for Methyl red (pH 7.4, 37°C) [Cui 2012]; 0.18 mM for NADH (pH 7.4, 37°C) [Cui 2012]
kcat in Escherichia coli: 1.1 s-1 for 9,10-dioxo-9,10-dihydroanthracene-2-sulfonic acid [Liu 2009]; 2.6 s-1 for 9,10-dioxo-9,10-dihydroanthracene-2,6-disulfonic acid [Liu 2009]; 5.8 s-1 for 2-Hydroxy-1,4-naphthoquinone [Liu 2009]; 72 s-1 for 2-methyl-1,4-benzoquinone [Liu 2009]
Specific activity in Escherichia coli: 0.05 µmol/min/mg (azoreductase II, with tartrazine) [Ghosh 1993]; 0.065 µmol/min/mg (azoreductase II, with orange II) [Ghosh 1993]; 0.07 µmol/min/mg (azoreductase II, with amaranth) [Ghosh 1993]; 0.112 µmol/min/mg (azoreductase I, with orange II) [Ghosh 1993]; 0.19 µmol/min/mg (azoreductase I, with amaranth) [Ghosh 1993]; 0.212 µmol/min/mg (azoreductase I, with tartrazine) [Ghosh 1993]; 0.315 µmol/min/mg (azoreductase II, with ponceau SX) [Ghosh 1993]; 0.32 µmol/min/mg (azoreductase I, with ponceau SX) [Ghosh 1993]
Function in Escherichia coli: evolution (phylogeny of azoreductases, overview) [Ryan 2017]; active site structure of ecAzoR, overview. The active sites of the enzyme are situated at the dimer interface and are formed by residues from both monomers. One molecule of flavin is bound within each active site and is required for activity [Ryan 2017]; physiological function (bacterial azoreductases are associated with the activation of two classes of drug, azo drugs for the treatment of inflammatory bowel disease and nitrofuran antibiotics, mechanism of reduction of azo compounds, overview) [Ryan 2017]; interaction analysis and molecular docking of substrates and enzyme for analysis of binding mode and binding stability between azoreductase and azo dyes, overview [Feng 2016]
Localisation in Escherichia coli: azoreductases are primarily cytosolic enzymes, but have been shown to be secreted during exposure of bacteria to azo dyes [Ryan 2017]
Variants in Escherichia coli: F162A (Phe-162 is chosen because it is predicted to participate in the substrate binding on top of the isoalloxazine ring, as observed in the AzoR-inhibitor structure) [Ito 2008]; R59A (the results indicate that Arg-59 decides the substrate specificity of AzoR) [Ito 2008]; Y120A (Tyr-120 is chosen because it is predicted to participate in the substrate binding on top of the isoalloxazine ring, as observed in the AzoR-inhibitor structure) [Ito 2008]; R59G (site-directed mutagenesis, the interaction of FMN with substrates methyl red and methyl orange changes from van der Waals interaction in the wild-type to hydrogen bonding in the mutant, the association constants decrease) [Feng 2016]
Subunits in Escherichia coli: dimer (2 * 28000, azoreductase I, SDS-PAGE) [Ghosh 1993]; homodimer (2 * 14000, AzoI) [Chen 2006]; monomer (1 * 46000) [Chen 2006]; homodimer (2 * 23000, X-ray crystallography) [Ito 2006]; homodimer [Liu 2009]; homodimer (2 * 23000) [Ito 2008]; x * 27000, SDS-PAGE [Cui 2012]; homodimer (homodimeric flavodoxin fold of ecAzoR. The active sites of the enzyme are situated at the dimer interface and are formed by residues from both monomers. One molecule of flavin is bound within each active site and is required for activity) [Ryan 2017]
Molecular weight in Escherichia coli: 12000 Da (azoreductase II, gel filtration) [Ghosh 1993]; 28000 Da (2 * 28000, azoreductase I, SDS-PAGE) [Ghosh 1993]; 53000 Da (azoreductase I, gel filtration) [Ghosh 1993]; 12000 Da (AzoII) [Chen 2006]; 14000 Da (2 * 14000, AzoI) [Chen 2006]; 28000 Da (AzoI) [Chen 2006]; 46000 Da [Chen 2006, Ito 2006]; 23000 Da (2 * 23000, X-ray crystallography) [Ito 2006]; 23000 Da [Ito 2008]; 27000 Da (x * 27000, SDS-PAGE) [Cui 2012]
pH optimum in Escherichia coli: 7 (azoreductase I and II) [Ghosh 1993]; 7 [Chen 2006]; 7 (activity assay) [Liu 2009]; 7.5 [Cui 2012]
pH range in Escherichia coli: 5.4-7.5 (more than 80% of maximum activity) [Cui 2012]
Temperature optimum in Escherichia coli: 45 °C (azoreductases I and II, with ponceau SX) [Ghosh 1993]; 45 °C [Chen 2006]; 37 °C [Cui 2012]; 25-37 °C (assay at) [Feng 2016]
Temperature range in Escherichia coli: 10-50 °C (more than 75% of maximum activity) [Cui 2012]
Crystal structure in Escherichia coli: hanging drop vapour diffusion method using 10 mM Tris-HCl (pH 8.0), 1 mM FMN, and an equal volume of reservoir solution containing 200 mM NaCl, 100 mM CAPS2 (pH 10.5), 20% (w/v) polyethylene glycol 8000, 20% (v/v) 1,4-dioxane, and 4 mM menadione [Ito 2006]; the structures of oxidized and reduced AzoR, and in complex with the inhibitor 3,3'-methylene-bis(4-hydroxycoumarin) are determined at resolutions from 1.4 to 2.3 A [Ito 2008]
Cloning in Escherichia coli: into the vector pGEX-4T-1 [Liu 2009]; into the vector pET-22b for expression in Escherichia coli BL21DE3 cells [Ito 2008]; phylogenetic tree [Ryan 2017]
Purification in Escherichia coli: the GST-AzoR protein is purified by glutathione Sepharose 4B, the GST tag is removed by digestion with thrombin [Liu 2009]; His-tagged proteins are purified by gravity-flow chromatography using nickel-nitrilotriacetic acid-agarose [Ito 2008]
Application in Escherichia coli: industry (industrial use of the enzyme in the biodegradation process of azo compounds) [Ito 2008]; analysis (pro-fluorophore 1-methyl-1-([1-[(Z)-(methyl[4-[(E)-2-[6'-[(E)-[4-[methyl([4-[(1-methylpyrrolidinium-1-yl)methyl]-1H-1,2,3-triazol-1-yl]methyl)amino]phenyl]diazenyl]-3-oxo-3H-spiro[2-benzofuran-1,9'-xanthen]-3'-yl]ethenyl]phenyl]iminio)methyl]-1H-1,2,3-triazol-4-yl]methyl)pyrrolidinium shows a green fluorescence upon reduction of the two diazo bonds suitable for the detection of azoreductases) [Chevalier 2013]; drug development (azoreductases from enteric bacteria are targets in the development of drugs for the treatment of colon related disorders) [Ryan 2017]
Names used in Escherichia coli: AzoI [Chen 2006]; AzoII [Chen 2006]; azoreductase [Chen 2006, Ito 2006, Bafana 2008b, Liu 2009, Ito 2008, Ryan 2017]; AzoR [Ito 2006, Liu 2009, Ito 2008, Langer 2013, Chevalier 2013, Ryan 2017]; class 1 azoreductase [Ryan 2017]; ecAzoR [Ryan 2017]; flavin-dependent azoreductase [Ryan 2017]; AzoR (UniProt) [Feng 2016]; flavin mononucleotide-containing azoreductase [Feng 2016]

References:
[Ghosh 1993] Ghosh, D.K.; Ghosh, S.; Sadhukhan, P.; Mandal, A.; Chaudhuri, J. Purification of two azoreductases from Escherichia coli K12 (1993), Indian J. Exp. Biol., 31, 951-954.
[Chen 2004] Chen, H.; Wang, R.F.; Cerniglia, C.E. Molecular cloning, overexpression, purification, and characterization of an aerobic FMN-dependent azoreductase from Enterococcus faecalis (2004), Protein Expr. Purif., 34, 302-310.
[Chen 2006] Chen, H. Recent advances in azo dye degrading enzyme research (2006), Curr. Protein Pept. Sci., 7, 101-111.
[Ito 2006] Ito, K.; Nakanishi, M.; Lee, W.; Sasaki, H.; Zenno, S.; Saigo, K.; Kitade, Y.; Tanokura, M. Three-dimensional structure of AzoR from Escherichia coli. An oxidoreductase conserved in microorganisms (2006), J. Biol. Chem., 281, 20567-20576.
[Bafana 2008b] Bafana, A.; Chakrabarti, T. Lateral gene transfer in phylogeny of azoreductase enzyme (2008), Comput. Biol. Chem., 32, 191-197.
[Punj 2009a] Punj, S.; John, G.H. Purification and identification of an FMN-dependent NAD(P)H azoreductase from Enterococcus faecalis (2009), Curr. Issues Mol. Biol., 11, 59-65.
[Liu 2009] Liu, G.; Zhou, J.; Fu, Q.S.; Wang, J. The Escherichia coli azoreductase AzoR Is involved in resistance to thiol-specific stress caused by electrophilic quinones (2009), J. Bacteriol., 191, 6394-6400.
[Ito 2008] Ito, K.; Nakanishi, M.; Lee, W.C.; Zhi, Y.; Sasaki, H.; Zenno, S.; Saigo, K.; Kitade, Y.; Tanokura, M. Expansion of substrate specificity and catalytic mechanism of azoreductase by X-ray crystallography and site-directed mutagenesis (2008), J. Biol. Chem., 283, 13889-13896.
[Chen 2008] Chen, H.; Xu, H.; Kweon, O.; Chen, S.; Cerniglia, C. Functional role of Trp-105 of Enterococcus faecalis azoreductase (AzoA) as resolved by structural and mutational analysis (2008), Microbiology, 154, 2659-2667.
[Punj 2009b] Punj, S.; John, G. Purification and identification of an FMN-dependent NAD(P)H azoreductase from Enterococcus faecalis (2009), Curr. Issues Mol. Biol., 11, 59-66.
[Feng 2012] Feng, J.; Kweon, O.; Xu, H.; Cerniglia, C.E.; Chen, H. Probing the NADH- and Methyl Red-binding site of a FMN-dependent azoreductase (AzoA) from Enterococcus faecalis (2012), Arch. Biochem. Biophys., 520, 99-107.
[Langer 2013] Langer, S.; Nakanishi, S.; Mathes, T.; Knaus, T.; Binter, A,.;Macheroux, P.; Mase, T.; Miyakawa, T.; Tanokura, M.; Mack, M. The flavoenzyme azobenzene reductase AzoR from Escherichia coli binds roseoflavin mononucleotide (RoFMN) with high affinity and is less active in its RoFMN form (2013), Biochemistry, 52, 4288-4295.
[Chevalier 2013] Chevalier, A.; Mercier, C.; Saurel, L.; Orenga, S.; Renard, P.; Romieu, A. The first latent green fluorophores for the detection of azoreductase activity in bacterial cultures (2013), Chem. Commun. (Camb. ), 49, 8815-8817.
[Cui 2012] Cui, D.; Li, G.; Zhao, D.; Gu, X.; Wang, C.; Zhao, M. Purification and characterization of an azoreductase from Escherichia coli CD-2 possessing quinone reductase activity (2012), Process Biochem., 47, 544-549.
[Feng 2010] Feng, J.; Heinze, T.; Xu, H.; Cerniglia, C.; Chen, H. Evidence for significantly enhancing reduction of azo dyes in Escherichia coli by expressed cytoplasmic azoreductase (AzoA) of Enterococcus faecalis (2010), Protein Pept. Lett., 17, 578-584.
[Chalansonnet 2017] Chalansonnet, V.; Mercier, C.; Orenga, S.; Gilbert, C. Identification of Enterococcus faecalis enzymes with azoreductases and/or nitroreductase activity (2017), BMC Microbiol., 17, 126 .
[Ryan 2017] Ryan, A. Azoreductases in drug metabolism (2017), Br. J. Pharmacol., 174, 2161-2173 .
[Feng 2016] Feng, J.; Wu, Q.; Zhou, Y.; Hu, Q.; Fang, R.; Tang, L. Interaction between flavin mononucleotide-containing azoreductase and azo dyes (2016), Spectrosc. Lett., 49, 626-634 .